Organism: Campylobacter jejuni (strain RM1221)

Member: GTP 3',8-cyclase, gene moaA (CJE0157), UniProt Q5HX04, EC 4.1.99.22
  GTP + AH2 + S-adenosyl-L-methionine = (8S)-3',8-cyclo-7,8-dihydroguanosine 5'-triphosphate + 5'-deoxyadenosine + L-methionine + A + H(+) [RHEA:49576]
  Cofactors: [4Fe-4S] cluster
  Function: Catalyzes the cyclization of GTP to (8S)-3',8-cyclo-7,8-dihydroguanosine 5'-triphosphate.
  Evidence for the pathway: by sequence model
Member: Cyclic pyranopterin monophosphate synthase, gene moaC (CJE0302), UniProt Q5HWL3, EC 4.6.1.17
  (8S)-3',8-cyclo-7,8-dihydroguanosine 5'-triphosphate = cyclic pyranopterin phosphate + diphosphate [RHEA:49580]
  Evidence for the pathway: by sequence model

Pathway: molybdopterin biosynthesis (cofactor biosynthesis) in Campylobacter jejuni (strain RM1221).
